Pathway: glycogen biosynthesis
Organism: Rhizobium rhizogenes (strain K84 / ATCC BAA-868) (Agrobacterium radiobacter)

Class: Glycan biosynthesis

Member: Glycogen synthase, gene glgA (Arad_3872), UniProt B9JAA4, EC 2.4.1.21
  [(1->4)-alpha-D-glucosyl](n) + ADP-alpha-D-glucose = [(1->4)-alpha-D-glucosyl](n+1) + ADP + H(+) [RHEA:18189]
  Evidence for the pathway: by sequence model
Member: Glucose-1-phosphate adenylyltransferase, gene glgC (Arad_3871), UniProt B9JAA3, EC 2.7.7.27
  alpha-D-glucose 1-phosphate + ATP + H(+) = ADP-alpha-D-glucose + diphosphate [RHEA:12120]
  Function: Involved in the biosynthesis of ADP-glucose, a building block required for the elongation reactions to produce glycogen. Catalyzes the reaction between ATP and alpha-D-glucose 1-phosphate (G1P) to produce pyrophosphate and ADP-Glc.
  Evidence for the pathway: by sequence model
